Relations of Homo sapiens RRP15 in Comparative Toxicogenomics Database, through Pathway Commons
Pathway Commons computed the links between genes from records about chemicals. Many just mean that two genes share a chemical or a treatment in the cited papers.

RRP15 has its expression controlled by FGF2 [PMID 37664457]; NOG [PMID 27188386].
RRP15 has its state changed by AQP7 [PMID 11972053, 32406909]; AQP9 [PMID 11972053, 19341753, 32406909]; AS3MT [PMID 28537708, 32406909]; CTSL [PMID 23968587, 32406909]; GSTO1 [PMID 16930657, 32406909]; OGA; PNP [PMID 12928150, 19248796, 32406909]; SLCO1B1 [PMID 16479312, 32406909].
RRP15 is affected by 17beta-estradiol [PMID 23019147, 31614463]; 2,3,7,8-tetrachlorodibenzodioxine [PMID 21570461, 21632981, 22574217]; 5-fluorouracil [PMID 16510598]; CGP 52608 [PMID 28238834]; FR900359 [PMID 37730182]; all-trans-retinoic acid [PMID 23724009, 33167477]; alpha phellandrene [PMID 25075043]; arsenite(3-) [PMID 32406909]; atrazine [PMID 22378314]; benzo[a]pyrene diol epoxide I [PMID 19150397]; bisphenol A [PMID 25181051, 29275510, 33221593, 37567409]; butanal [PMID 26079696]; caffeine [PMID 35688186]; cisplatin [PMID 27594783]; cobalt dichloride [PMID 22202117]; coumarin [PMID 35688186]; coumestrol [PMID 19167446]; crotonaldehyde [PMID 20471460]; cyclosporin A [PMID 20106945]; diethylstilbestrol [PMID 36621641]; dorsomorphin [PMID 27188386]; doxorubicin [PMID 29803840]; enzyme inhibitor [PMID 23301498]; ethanol [PMID 29432896]; ethyl methanesulfonate [PMID 23649840].
RRP15 is affected by hydrogen peroxide [PMID 20044591]; ivermectin [PMID 32959892]; methyl methanesulfonate [PMID 23649840]; nickel atom [PMID 25583101]; paracetamol [PMID 21420995, 33387578]; phenobarbital [PMID 19159669]; ribonucleotide; silicon dioxide [PMID 25895662]; trichostatin A [PMID 24935251]; urethane [PMID 28818685]; valproic acid [PMID 23179753, 24935251, 25979313, 26272509, 27188386, 29154799]; zinc dichloride [PMID 22202117].
RRP15 is in a complex with G3BP1; RORA.